Olfr307 (MGI:MGI:3030141)
Organism: Mus musculus
Type: Gene Ontology causal activity model

Annotated activities:
- Or14a260 acts causally upstream of or within sensory perception of smell [PMID 14611657]
- Or14a260 acts causally upstream of or within G protein-coupled receptor signaling pathway [PMID 14611657]
- Or14a260 has olfactory receptor activity [PMID 14611657]
Other statements:
- Or14a260 (located in membrane) [PMID 14611657]